Pathway figure: Battle between sugarcane and smut fungus: invasion strategies and plant defence responses
Paper: Pathogenesis, Host Resistance and Integrated Management of Sugarcane Smut Caused by Sporisorium scitamineum: A Comprehensive Review. Zhen Zeng, et al. Mol Plant Pathol. 2025 Dec;26(12). PMC12712235, F2

Caption: The battle between sugarcane and smut fungus: invasion strategies and plant defence responses. (a) The invasion mechanisms of the smut fungus and the corresponding basal defence responses of sugarcane. The diagram illustrates the key stages of interaction at the infection site. The fungus perceives plant surface signals to differentiate appressoria for penetration, using quorum sensing (QS) and cell wall‐degrading enzymes (CWDEs). Inside the plant, it proliferates and employs various virulence strategies, such as secreting effector proteins to suppress host reactive oxygen species (ROS) bursts and programmed cell death (PCD), interfering with defence hormone signalling (e.g., salicylic acid [SA], jasmonic acid [JA], abscisic acid [ABA], ethylene [ET]), and blocking host cell wall reinforcement. In response, sugarcane activates pattern‐triggered immunity (PTI) upon recognition of pathogen‐associated molecular patterns (PAMPs). This basal defence includes rapid cell wall lignification, a defensive oxidative burst, activation of hormone‐mediated defence pathways, and the production of antimicrobial compounds via the phenylpropanoid pathway. (b–e) The multilayered defence system of sugarcane against smut. The resistance of the plant integrates several coordinated layers: (b) Early physical and chemical barriers, including PAMP recognition (PAMP‐triggered immunity [PTI]) by pattern recognition receptors (PRRs), cell wall reinforcement, and accumulation of preformed and induced antimicrobial secondary metabolites. (c) Intricate signal transduction networks involving hormones, calcium ions (Ca2+), mitogen‐activated protein kinase (MAPK) cascades and ROS signalling for precise defence signal amplification and coordination. (d) Core regulatory mechanisms encompassing transcriptional and post‐transcriptional control of defence genes, metabolic reprogramming to fuel defence pathways (e.g., phenylpropanoid metabolism) and careful management of ROS and energy homeostasis. HR, hypersensitive response; ISR, induced systemic resistance; SAR, systemic acquired resistance. (e) Synergistic contributions of the plant microbiota, which enhance host resistance through direct antagonism of the pathogen, ISR and maintenance of a protective microecological balance
